Nitrogen metabolism in Mycobacterium sp. (strain JLS)

Class: Nitrogen metabolism

Member: Peroxynitrite isomerase 1, gene Mjls_0408, UniProt A3PTJ4, EC 5.99.-.-
  peroxynitrite => nitrate [RHEA:63116]
  Cofactors: heme b
  Function: Heme-binding protein able to scavenge peroxynitrite and to protect free L-tyrosine against peroxynitrite-mediated nitration, by acting as a peroxynitrite isomerase that converts peroxynitrite to nitrate. Therefore, this protein likely plays a role in peroxynitrite sensing and in the detoxification of reactive nitrogen and oxygen species (RNS and ROS, respectively). Is able to bind nitric oxide (NO) in vitro, but may act as a sensor of peroxynitrite levels in vivo.
  Evidence for the pathway: by sequence model
Member: Peroxynitrite isomerase 2, gene Mjls_4916, UniProt A3Q6A4, EC 5.99.-.-
  peroxynitrite => nitrate [RHEA:63116]
  Cofactors: heme b
  Evidence for the pathway: by sequence model
